SARS-CoV-2-host interactions

Organism: Homo sapiens
Source: Reactome R-HSA-9705683

Coronaviruses are a group of enveloped viruses with single‑stranded, positive‑sense RNA genomes. Each of the steps of viral replication - attachment and entry, translation of viral replicase, genome transcription and replication, translation of structural proteins, and virion assembly and release - involves host factors. These interactions can cause alterations in cellular structure and physiology, and activate host stress responses, autophagy, cell death, and processes of innate immunity (Fung TS & Liu DX 2019). This Reactome module describes molecular mechanisms by which severe acute respiratory syndrome coronavirus type 2 (SARS-CoV-2) modulates innate and adaptive immune responses, autophagy, host translation, intracellular signaling and regulatory pathways, and PDZ-mediated cell-cell junctions, mostly annotated from studies of cells infected with SARS-CoV-2.
References, PMID: 34281462, 33080218, 34022154, 34562466, 34471255, 31226023, 33451855

Parent pathway: SARS-CoV-2 Infection
Child pathways:
- SARS-CoV-2 targets PDZ proteins in cell-cell junction
- SARS-CoV-2 modulates host translation machinery
- SARS-CoV-2 modulates autophagy
- SARS-CoV-2 activates/modulates innate and adaptive immune responses
- SARS-CoV-2 targets host intracellular signalling and regulatory pathways

Members (sub-pathways included) (208): AAAS, AKT1, AKT2, AKT3, ATG14, B2M, BECN1, CAV1, CHUK, CNBP, CRB3, CREBBP, DDX20, ENST00000410687, ENST00000410707, FAU, G3BP1, G3BP2, GEMIN2, GEMIN4, GEMIN5, GEMIN6, GEMIN7, GEMIN8, GJA1, HLA-A, HLA-B, HLA-C, HLA-E, HLA-F, HLA-G, HLA-H, HSP90AA1, HSP90AB1, IFIH1, IFNA1, IFNA10, IFNA14, IFNA16, IFNA17, IFNA2, IFNA21, IFNA4, IFNA5, IFNA6, IFNA7, IFNA8, IFNAR1, IFNAR2, IFNB1, IKBKB, IKBKE, IKBKG, IL17A, IL17F, IL17RA, IL17RC, IRAK1, IRAK2, IRF3, IRF7, ISG15, JAK1, KPNA2, LARP1, MAP1LC3B, MAP3K7, MASP1, MASP2, MAVS, MBL2, NDC1, NLRP12, NLRP3, NOD1, NOD2, NUP107, NUP133, NUP153, NUP155, NUP160, NUP188, NUP205, NUP210, NUP214, NUP35, NUP37, NUP42, NUP43, NUP50, NUP54, NUP58, NUP62, NUP85, NUP88, NUP93, NUP98, PALS1, PATJ, PDPK1, PIK3C3, PIK3R4, POM121, POM121C, PTPN11, PTPN6, RAE1, RANBP2, RIGI, RIPK2, RNF135, RPS10, RPS11, RPS12, RPS13, RPS14, RPS15, RPS15A, RPS16, RPS17, RPS18, RPS19, RPS2, RPS20, RPS21, RPS23, RPS24, RPS25, RPS26, RPS27, RPS27A, RPS27L, RPS28, RPS29, RPS3, RPS3A, RPS4X, RPS4Y1, RPS4Y2, RPS5, RPS6, RPS7, RPS8, RPS9, RPSA, SAR1B, SEC13, SEC23A, SEC24A, SEC24B, SEC24C, SEC24D, SEH1L, SFN, SFTPD, SIKE1, SMN1, SNRPB, SNRPD1, SNRPD2, SNRPD3, SNRPE, SNRPF, SNRPG, STAT1, STAT2, STING1, TAB1, TAB2, TAB3, TBK1, TJP1, TKFC, TLR1, TLR2, TLR7, TLR8, TOMM70, TPR, TRAF3, TRAF6, TRIM25, TRIM4, TUFM, TYK2, UBE2N, UBE2V1, UVRAG, V00590, VPS11, VPS16, VPS18, VPS33A, VPS33B, VPS39, VPS41, VPS45, X03205, X04293, X59360, X59361, X59362, YWHAB, YWHAE, YWHAG, YWHAH, YWHAQ, YWHAZ
Severe acute respiratory syndrome coronavirus 2 genes: 3a, 6, 7a, 8, 9b, E, M, MN908947.3, N, ORF1ab, S, rep